EC 3.4.22.B80: MERS coronavirus papain-like protease (BRENDA) (part 5 of 5)

Names used:
- MERS coronavirus papain-like protease; Middle East respiratory syndrome-related coronavirus [Lin 2018]
- MERS-CoV papain-like protease; Middle East respiratory syndrome-related coronavirus [Malik 2017]
- papain like protease; Severe acute respiratory syndrome coronavirus 2 [Wu 2020]
- papain-like protease; Severe acute respiratory syndrome coronavirus 2, Severe acute respiratory syndrome-related coronavirus [Clemente 2020, Park 2016, Shin 2020]
- PL(pro); Middle East respiratory syndrome-related coronavirus [Malik 2017]
- Plp; Severe acute respiratory syndrome coronavirus 2 [Clemente 2020]
- PLpro; Severe acute respiratory syndrome coronavirus 2, Severe acute respiratory syndrome-related coronavirus [Wu 2020, Procacci 2020, Park 2016, Shin 2020, Reynolds 2021, Sivakumar 2021, Patchett 2021, Pitsillou 2021, Welker 2021, Cho 2021, Verma 2021, Huynh 2021, Xu 2021, Jamalan 2021, Razali 2021, Bera 2021, Osipiuk 2021, Li 2021, Zhao 2021, Mahmoudvand 2021, Amin 2022, Lewis 2022]
- SARS coronavirus papain-like protease; Severe acute respiratory syndrome-related coronavirus [Li 2016a, Lin 2018, Li 2016b]
- SARS PLpro; Severe acute respiratory syndrome-related coronavirus [Bekes 2016]
- SARS-CoV papain-like protease; Severe acute respiratory syndrome coronavirus 2 [Amin 2020]
- SARS-CoV PLP; Severe acute respiratory syndrome-related coronavirus [Niemeyer 2018]
- SARS-CoV PLpro; Severe acute respiratory syndrome-related coronavirus, Severe acute respiratory syndrome coronavirus 2 [Li 2016a, Li 2016b, Amin 2020, Ma-Lauer 2016]
- SARS-CoV-2 papain-like protease; Severe acute respiratory syndrome coronavirus 2 [Freitas 2020, Kandeel 2020, Reynolds 2021, Sivakumar 2021, Shan 2021, Patchett 2021, Pitsillou 2021, Welker 2021, Cho 2021, Huynh 2021, Xu 2021, Jamalan 2021, Razali 2021, Bera 2021, Li 2021, Zhao 2021, Mahmoudvand 2021]
- SARS-CoV-2 PLpro; Severe acute respiratory syndrome coronavirus 2 [Naidoo 2020, Shin 2020]
- SARS-CoV-2 PLpro (orf1ab 1564-1876); Severe acute respiratory syndrome coronavirus 2 [Freitas 2020]
- SCoV-2 PLpro; Severe acute respiratory syndrome coronavirus 2 [Mahmoudvand 2021]
- SCoV2 PLpro; Severe acute respiratory syndrome coronavirus 2 [Shan 2021]
- SCoV2-PLpro; Severe acute respiratory syndrome coronavirus 2 [Shin 2020]
- severe acute respiratory syndrome coronavirus papain-like protease; Severe acute respiratory syndrome-related coronavirus [Bekes 2016]

Organism:
- SARS-CoV-2; Severe acute respiratory syndrome coronavirus 2 [Wu 2020, Naidoo 2020]

References:
[Niemeyer 2018] Niemeyer, D.; Moesbauer, K.; Klein, E.; Sieberg, A.; Mettelman, R.; Mielech, A.; Dijkman, R.; Baker, S.; Drosten, C.; Mueller, M. The papain-like protease determines a virulence trait that varies among members of the SARS-coronavirus species (2018), PLoS Pathog., 14, e1007296 .
[Li 2016a] Li, S.; Wang, C.; Jou, Y.; Yang, T.; Huang, S.; Wan, L.; Lin, Y.; Lin, C. SARS coronavirus papain-like protease induces Egr-1-dependent up-regulation of TGF-beta via ROS/p38 MAPK/STAT3 pathway (2016), Sci. Rep., 6, 25754 .
[Malik 2017] Malik, A.; Alsenaidy, M.A. MERS-CoV papain-like protease (PLpro) expression, purification, and spectroscopic/thermodynamic characterization (2017), 3 Biotech, 7, 100 .
[Freitas 2020] Freitas, B.T.; Durie, I.A.; Murray, J.; Longo, J.E.; Miller, H.C.; Crich, D.; Hogan, R.J.; Tripp, R.A.; Pegan, S.D. Characterization and noncovalent inhibition of the deubiquitinase and deISGylase activity of SARS-CoV-2 papain-like protease (2020), ACS Infect. Dis., 6, 2099-2109 .
[Wu 2020] Wu, C.; Liu, Y.; Yang, Y.; Zhang, P.; Zhong, W.; Wang, Y.; Wang, Q.; Xu, Y.; Li, M.; Li, X.; Zheng, M.; Chen, L.; Li, H. Analysis of therapeutic targets for SARS-CoV-2 and discovery of potential drugs by computational methods (2020), Acta Pharm. Sin. B, 10, 766-788 .
[Lin 2018] Lin, M.H.; Moses, D.C.; Hsieh, C.H.; Cheng, S.C.; Chen, Y.H.; Sun, C.Y.; Chou, C.Y. Disulfiram can inhibit MERS and SARS coronavirus papain-like proteases via different modes (2018), Antiviral Res., 150, 155-163 .
[Procacci 2020] Procacci, P.; Macchiagodena, M.; Pagliai, M.; Guarnieri, G.; Iannone, F. Interaction of hydroxychloroquine with SARS-CoV2 functional proteins using all-atoms non-equilibrium alchemical simulations (2020), Chem. Commun. (Camb.), 56, 8854-8856 .
[Li 2016b] Li, S.W.; Wang, C.Y.; Jou, Y.J.; Huang, S.H.; Hsiao, L.H.; Wan, L.; Lin, Y.J.; Kung, S.H.; Lin, C.W. SARS coronavirus papain-like protease inhibits the TLR7 signaling pathway through removing Lys63-linked polyubiquitination of TRAF3 and TRAF6 (2016), Int. J. Mol. Sci., 17, 678 .
[Clemente 2020] Clemente, V.; DArcy, P.; Bazzaro, M. Deubiquitinating enzymes in coronaviruses and possible therapeutic opportunities for COVID-19 (2020), Int. J. Mol. Sci., 21, 3492 .
[Amin 2020] Amin, S.A.; Ghosh, K.; Gayen, S.; Jha, T. Chemical-informatics approach to COVID-19 drug discovery Monte Carlo based QSAR, virtual screening and molecular docking study of some in-house molecules as papain-like protease (PLpro) inhibitors (2020), J. Biomol. Struct. Dyn., 2020, 1-10 .
[Naidoo 2020] Naidoo, D.; Roy, A.; Kar, P.; Mutanda, T.; Anandraj, A. Cyanobacterial metabolites as promising drug leads against the Mpro and PLpro of SARS-CoV-2 an in silico analysis (2020), J. Biomol. Struct. Dyn., 2020, 1-13 .
[Kandeel 2020] Kandeel, M.; Abdelrahman, A.H.M.; Oh-Hashi, K.; Ibrahim, A.; Venugopala, K.N.; Morsy, M.A.; Ibrahim, M.A.A. Repurposing of FDA-approved antivirals, antibiotics, anthelmintics, antioxidants, and cell protectives against SARS-CoV-2 papain-like protease (2020), J. Biomol. Struct. Dyn., 2020, 1-8 .
[Park 2016] Park, J.; Ko, J.; Kim, D.; Kim, Y.; Kwon, H.; Jeong, H.; Kim, C.; Park, K.; Lee, W.; Ryu, Y. Chalcones isolated from Angelica keiskei inhibit cysteine proteases of SARS-CoV (2016), J. Enzyme Inhib. Med. Chem., 31, 23-30 .
[Bekes 2016] Bekes, M.; van der Heden van Noort, G.J.; Ekkebus, R.; Ovaa, H.; Huang, T.T.; Lima, C.D. Recognition of Lys48-linked di-ubiquitin and deubiquitinating activities of the SARS coronavirus papain-like protease (2016), Mol. Cell, 62, 572-585 .
[Shin 2020] Shin, D.; Mukherjee, R.; Grewe, D.; Bojkova, D.; Baek, K.; Bhattacharya, A.; Schulz, L.; Widera, M.; Mehdipour, A.R.; Tascher, G.; Geurink, P.P.; Wilhelm, A.; van der Heden van Noort, G.J.; Ovaa, H.; Mueller, S.; Knobeloch, K.P.; Rajalingam, K.; Schulman, B.A.; Cinatl, J.; Hummer, G.; Ciesek, S.; Dik, D.i.k.i. Papain-like protease regulates SARS-CoV-2 viral spread and innate immunity (2020), Nature, 587, 657-662.
[Ma-Lauer 2016] Ma-Lauer, Y.; Carbajo-Lozoya, J.; Hein, M.; Mueller, M.; Deng, W.; Lei, J.; Meyer, B.; Kusov, Y.; Von Brunn, B.; Bairad, D.; Huenten, S.; Drosten, C.; Hermeking, H.; Leonhardt, H.; Mann, M.; Hilgenfeld, R.; Von Brunn, A. P53 down-regulates SARS coronavirus replication and is targeted by the SARS-unique domain and PLpro via E3 ubiquitin ligase RCHY1 (2016), Proc. Natl. Acad. Sci. USA, 113, E5192-E5201 .
[Reynolds 2021] Reynolds, N.D.; Aceves, N.M.; Liu, J.L.; Compton, J.R.; Leary, D.H.; Freitas, B.T.; Pegan, S.D.; Doctor, K.Z.; Wu, F.Y.; Hu, X.; Legler, P.M. The SARS-CoV-2 SSHHPS recognized by the papain-like protease (2021), ACS Infect. Dis., 7, 1483-1502 .
[Sivakumar 2021] Sivakumar, D.; Stein, M. Binding of SARS-CoV covalent non-covalent inhibitors to the SARS-CoV-2 papain-like protease and ovarian tumor domain deubiquitinases (2021), Biomolecules, 11, 802 .
[Shan 2021] Shan, H.; Liu, J.; Shen, J.; Dai, J.; Xu, G.; Lu, K.; Han, C.; Wang, Y.; Xu, X.; Tong, Y.; Xiang, H.; Ai, Z.; Zhuang, G.; Hu, J.; Zhang, Z.; Li, Y.; Pan, L.; Tan, L. Development of potent and selective inhibitors targeting the papain-like protease of SARS-CoV-2 (2021), Cell Chem. Biol., 28, 855-865.e9 .
[Patchett 2021] Patchett, S.; Lv, Z.; Rut, W.; Bekes, M.; Drag, M.; Olsen, S.K.; Huang, T.T. A molecular sensor determines the ubiquitin substrate specificity of SARS-CoV-2 papain-like protease (2021), Cell Rep., 36, 109754 .
[Pitsillou 2021] Pitsillou, E.; Liang, J.; Hung, A.; Karagiannis, T.C. Inhibition of interferon-stimulated gene 15 and lysine 48-linked ubiquitin binding to the SARS-CoV-2 papain-like protease by small molecules In silico studies (2021), Chem. Phys. Lett., 771, 138468 .
[Welker 2021] Welker, A.; Kersten, C.; Müller, C.; Madhugiri, R.; Zimmer, C.; Müller, P.; Zimmermann, R.; Hammerschmidt, S.; Maus, H.; Ziebuhr, J.; Sotriffer, C.; Schirmeister, T. Structure-activity relationships of benzamides and isoindolines designed as SARS-CoV protease inhibitors effective against SARS-CoV-2 (2021), ChemMedChem, 16, 340-354 .
[Cho 2021] Cho, C.C.; Li, S.G.; Lalonde, T.J.; Yang, K.S.; Yu, G.; Qiao, Y.; Xu, S.; Ray Liu, W. Drug repurposing for the SARS-CoV-2 papain-like protease (2021), ChemMedChem, 17, e202100455 .
[Verma 2021] Verma, D.; Mitra, D.; Paul, M.; Chaudhary, P.; Kamboj, A.; Thatoi, H.; Janmeda, P.; Jain, D.; Panneerselvam, P.; Shrivastav, R.; Pant, K.; Das Mohapatra, P.K. Potential inhibitors of SARS-CoV-2 (COVID 19) proteases PLpro and Mpro/3CLpro molecular docking and simulation studies of three pertinent medicinal plant natural components (2021), Curr. Res. Pharmacol. Drug Discov., 2, 100038 .
[Huynh 2021] Huynh, T.; Cornell, W.; Luan, B. In silico exploration of inhibitors for SARS-CoV-2s papain-like protease (2021), Front. Chem., 8, 624163 .
[Xu 2021] Xu, Y.; Chen, K.; Pan, J.; Lei, Y.; Zhang, D.; Fang, L.; Tang, J.; Chen, X.; Ma, Y.; Zheng, Y.; Zhang, B.; Zhou, Y.; Zhan, J.; Xu, W. Repurposing clinically approved drugs for COVID-19 treatment targeting SARS-CoV-2 papain-like protease (2021), Int. J. Biol. Macromol., 188, 137-146 .
[Jamalan 2021] Jamalan, M.; Barzegari, E.; Gholami-Borujeni, F. Structure-based screening to discover new inhibitors for papain-like proteinase of SARS-CoV-2 an in silico study (2021), J. Proteome Res., 20, 1015-1026 .
[Razali 2021] Razali, R.; Asis, H.; Budiman, C. Structure-function characteristics of Sars-cov-2 proteases and their potential inhibitors from microbial sources (2021), Microorganisms, 9, 2481 .
[Bera 2021] Bera, K.; Reeda, V.; Babila, P.; Dinesh, D.; Hritz, J.; Karthick, T. An in silico molecular dynamics simulation study on the inhibitors of SARS-CoV-2 proteases (3CLpro and PLpro) to combat COVID-19 (2021), Mol. Simul., 47, 1168-1184 .
[Osipiuk 2021] Osipiuk, J.; Azizi, S.A.; Dvorkin, S.; Endres, M.; Jedrzejczak, R.; Jones, K.A.; Kang, S.; Kathayat, R.S.; Kim, Y.; Lisnyak, V.G.; Maki, S.L.; Nicolaescu, V.; Taylor, C.A.; Tesar, C.; Zhang, Y.A.; Zhou, Z.; Randall, G.; Michalska, K.; Snyder, S.A.; Dickinson, B.C.; Joachimiak, A. Structure of papain-like protease from SARS-CoV-2 and its complexes with non-covalent inhibitors (2021), Nat. Commun., 12, 743 .
[Li 2021] Li, L.; Ma, L.; Hu, Y.; Li, X.; Yu, M.; Shang, H.; Zou, Z. Natural biflavones are potent inhibitors against SARS-CoV-2 papain-like protease (2021), Phytochemistry, 193, 112984 .
[Zhao 2021] Zhao, Y.; Du, X.; Duan, Y.; Pan, X.; Sun, Y.; You, T.; Han, L.; Jin, Z.; Shang, W.; Yu, J.; Guo, H.; Liu, Q.; Wu, Y.; Peng, C.; Wang, J.; Zhu, C.; Yang, X.; Yang, K.; Lei, Y.; Guddat, L.W.; Xu, W.; Xiao, G.; Sun, L.; Zhang, L.; Rao, Z.; Yang, H. High-throughput screening identifies established drugs as SARS-CoV-2 PLpro inhibitors (2021), Protein Cell, 12, 877-888 .
[Mahmoudvand 2021] Mahmoudvand, S.; Shokri, S. Interactions between SARS coronavirus 2 papain-like protease and immune system A potential drug target for the treatment of COVID-19 (2021), Scand. J. Immunol., 94, e13044 .
[Amin 2022] Amin, S.; Ghosh, K.; Singh, S.; Qureshi, I.; Jha, T.; Gayen, S. Exploring naphthyl derivatives as SARS-CoV papain-like protease (PLpro) inhibitors and its implications in COVID-19 drug discovery (2022), Mol. Divers., 26, 215-228 .
[Lewis 2022] Lewis, D.S.M.; Ho, J.; Wills, S.; Kawall, A.; Sharma, A.; Chavada, K.; Ebert, M.C.C.J.C.; Evoli, S.; Singh, A.; Rayalam, S.; Mody, V.; Taval, S. Aloin isoforms (A and B) selectively inhibits proteolytic and deubiquitinating activity of papain like protease (PLpro) of SARS-CoV-2 in vitro (2022), Sci. Rep., 12, 2145 .